EC 4.1.99.3: deoxyribodipyrimidine photo-lyase (BRENDA) (part 4 of 11)
Reaction: cyclobutadipyrimidine (in DNA) = 2 pyrimidine residues (in DNA)
Variants in Synechococcus elongatus PCC 7942 = FACHB-805: by evolutionary sequence analysis it is shown that Met353 of the CPD photolyase derived from Anacystis nidulans is perfectly conserved throughout the putative class I CPD photolyase [Miyazawa 2008]; Met-353 of the CPD photolyase has been perfectly conserved throughout the putative class I CPD photolyases and plays a pivotal role in the biological function of DNA photolyase [Miyazawa 2008]; E283A (the mutation impairs enzyme activity by diminishing the quantum yield for the repair reaction by 60%) [Masson 2009]; R350A (the mutation demonstrates a 60% decrease in quantum yield, which indicates that Arg350 plays a key role in stabilizing the dimer) [Masson 2009]; A385S (is blue after purification as the wild-type. Partial formation of oxidized FAD is evident after 2 days as with the wild-type. Shows enhanced semiquinone stability) [Damiani 2009]; G389N (is yellow-green after purification, significantly less semiquinone present. Reaction time of ca. 3 days is required for complete conversion of semiquinone to oxidized FAD. Kinetic stability of the semiquinone is significantly reduced, semiquinone oxidation rates more closely resemble that in cryptochrome-DASH) [Damiani 2009]; M353Q (is blue after purification as the wild-type. Partial formation of oxidized FAD is evident after 2 days as with the wild-type. Has little impact on semiquinone stability) [Damiani 2009]; W392Y (is yellow-green after purification, significantly less semiquinone present. Reaction time of ca. 2 days is required for complete conversion of semiquinone to oxidized FAD. Kinetic stability of the semiquinone is significantly reduced, semiquinone oxidation rates more closely resemble that in cryptochrome-DASH) [Damiani 2009]
Subunits in Synechococcus elongatus PCC 7942 = FACHB-805: x * 54575, calculation from nucleotide sequence [Yasui 1988]; x * 54475, calculation from nucleotide sequence [Sancar 1990]; spectrometric analysis indicate that tertiary structure of the photolyase changes evidently when the UV-C fluxes are = 25.5 microWatt/cm2, while the secondary structure is almost unchanged even at 170 microWatt/cm2 [Zhang 2007]; dimer (x-ray crystallography) [Masson 2009]
Molecular weight in Synechococcus elongatus PCC 7942 = FACHB-805: 54575 Da (x * 54575, calculation from nucleotide sequence) [Yasui 1988]; 93000 Da (gel filtration) [Sutherland 1981]; 54475 Da (x * 54475, calculation from nucleotide sequence) [Sancar 1990]; 55000 Da (SDS-PAGE) [Zhang 2007]
Storage in Synechococcus elongatus PCC 7942 = FACHB-805: -80°C, 10 mM KH2PO4/K2HPO4 buffer, pH 7, 350 mM NaCl, 10% glycerol [Damiani 2009]; -80°C, 2-mercaptoethanol, 20% glycerol [Thiagarajan 2010]
Crystal structure in Synechococcus elongatus PCC 7942 = FACHB-805: structure at 1.8 A resolution [Tamada 1997]; hanging-drop vapour-diffusion method. The crystals belong to the tetragonal space group P4(3)2(1)2, with unit-cell parameters a = b = 90.01, c = 134.78 A [Kort 2004]; crystal structure of a DNA photolyase bound to duplex DNA that is bend by 50° and comprises a synthetic cyclobutane pyrimidine dimer lesion. The synthetic cyclobutane pyrimidine dimer lesion is flipped into the active site and split there into two thymines by synchrotron radiation at -173°C. This structure mimics a structural substrate during light-driven DNA repair in which back-flipping of the thymines into duplex DNA has not yet taken place [Mees 2004]; shows an N-terminal alpha/beta domain and a C-terminal alpha-helical domain. In complex with a DNA-duplex containing a synthetic cyclobutane-pyrimidine-dimers lesion analog, which shows that the protein fold changes only marginally upon DNA binding. CPD-photolyase proteins fully open the DNA-duplex structure at the damaged site and flip the dinucleotide lesion out of the duplex into the active site. Lesion comes in close contact (3 A) with the active FADH-cofactor [Mueller 2009]
Cloning in Synechococcus elongatus PCC 7942 = FACHB-805: expressed in Escherichia coli [MacFarlane 2003]; cloned in Escherichia coli [Zhang 2007]; untagged photolyase overexpressed from pET3a vector in Escherichia coli BL21 [McLeod 2009]; wild-type and mutants cloned into pET3a vectors and overexpressed in Escherichia coli BL21(DE3)pLysS cells [Damiani 2009]; apophotolyase (devoid of the antenna cofactor 5,10-methenyltetrahydrofolate) overproduced in Escherichia coli [Thiagarajan 2010]
Purification in Synechococcus elongatus PCC 7942 = FACHB-805: protein is purified with a Ni-chelating HP column [Zhang 2007]; by gel filtration [McLeod 2009]; wild-type and mutants purified by centrifugation, sonication and gel filtration [Damiani 2009]; apophotolyase [Thiagarajan 2010]
Application in Synechococcus elongatus PCC 7942 = FACHB-805: analysis (the novel substrate (a modified thymidine 10-mer with a central cyclobutane pyrimidine dimer and all bases, except the one at the 3' end, replaced by 5,6-dihydrothymine) is a promising tool for fast and ultrafast transient absorption studies on pyrimidine dimer splitting by CPD photolyase) [Thiagarajan 2010]
Names used in Synechococcus elongatus PCC 7942 = FACHB-805: PL [MacFarlane 2003]; photolyase [Zhang 2007, Masson 2009, Zheng 2008, Brolich 2010, Damiani 2009, Thiagarajan 2010]; PHR [Zhang 2007, Goosen 2008]; class I CPD photolyase [Miyazawa 2008]; class I cyclobutane pyrimidine dimer photolyase [Miyazawa 2008]; CPD photolyase [Miyazawa 2008, Masson 2009, Balland 2009, Thiagarajan 2010, Chaves 2011a, Sato 2018, Zhang 2016]; DNA photolyase [Miyazawa 2008, Balland 2009, Zheng 2008, Acocella 2010, Brettel 2010, Zhang 2016]; CPD-photolyase [Goosen 2008, Mueller 2009]; cyclobutane pyrimidine dimer photolyase [Damiani 2009, Thiagarajan 2010, Sato 2018]; AnPL [Zhang 2017, Zhang 2016]; class I PL [Zhang 2017, Zhang 2016]; phrA [Zhang 2016]

Protein in Arabidopsis thaliana: studied in [Kleiner 1999, Essen 2006, Selby 2006, Mueller 2009, Okafuji 2010, Moldt 2009]; PHR1 (Q9SB00) [Waterworth 2002, Kaiser 2009, Vechtomova 2020]; ecotypes Col-0 and Wassilewskija [Kunz 2008]; At2g24030/T29E15.23 (Q84RJ5) [Pokorny 2008]; CRYD (Q84KJ5), PHR1 (Q9SB00) [Zhang 2017, Zhang 2016]
Reaction and mechanism in Arabidopsis thaliana: cyclobutadipyrimidine (in DNA) = 2 pyrimidine residues (in DNA) (the repair of CPD reveals seven electron-transfer (ET) reactions among ten elementary steps by a cyclic ET radical mechanism through bifurcating ET pathways, a direct tunneling route mediated by the intervening adenine and a two-step hopping path bridged by the intermediate adenine from the cofactor to damaged DNA, through the conserved folded flavin at the active site. Repair photocycle of the PLs and development of a unified repair mechanism for all CPD PLs with the critical, bifurcating electron transfer pathways through the folded flavin cofactor in the conserved active site structure, overview) [Zhang 2017]; cyclobutadipyrimidine (in DNA) = 2 pyrimidine residues (in DNA) (photo-induced intramolecular electron transfer in photolyases and initial electron-transfer bifurcation in repair complexes. Seven electron-transfer reactions in 10 elementary steps in all classes of CPD photolyases. Unified electron-transfer pathway through a conserved structural configuration that bifurcates to favor direct tunneling in prokaryotes and a two step hopping mechanism in eukaryotes. Complete photocycles of CPD repair by class I and class II PLs, overview) [Zhang 2016]
Natural substrates and products in Arabidopsis thaliana: cyclobutadipyrimidine in DNA -> 2 pyrimidine residues in DNA [Kleiner 1999]; light-dependent repair of UV-induced damage products in DNA by direct reversal of base damage rather than via excision repair pathways [Waterworth 2002]; pre-inoculation UV-C (254 nm) treatment of normally susceptible Arabidopsis thaliana accessions induces prolonged, dose-dependent resistance to virulent isolates of the phytopathogenic oomycete Hyaloperonospora parasitica with cyclobutane pyrimidine dimers and (6-4) photoproducts playing a key role in this response [Kunz 2008]; cyclobutadipyrimidine (in DNA) -> 2 pyrimidine residues (in DNA) [Zhang 2017, Zhang 2016, Vechtomova 2020]
Substrates and products in Arabidopsis thaliana: cyclobutadipyrimidine in DNA -> 2 pyrimidine residues in DNA (repairs cyclobutylpyrimidine dimers by a light-driven electron transfer) [Kleiner 1999]; cyclobutadipyrimidine in DNA -> 2 pyrimidine residues in DNA (two photolyases specific for photoreactivation of either cyclobutane pyrimidine dimers or pyrimidine (6-4)pyrimidones) [Waterworth 2002]; cyclobutadipyrimidine in DNA -> 2 pyrimidine residues in DNA (AtCry3 repairs the dimer but only in ssDNA) [Selby 2006]; cyclobutadipyrimidine in RNA -> 2 pyrimidine residues in RNA [Selby 2006]; cyclobutadipyrimidine in DNA -> pyrimidine residues in DNA [Kunz 2008]; cyclobutadipyrimidine in DNA -> pyrimidine residues in DNA (the enzyme repairs specifically cyclobutane pyrimidine dimers in UV-damaged single-stranded DNA, the enzyme catalyzes light-driven DNA repair like conventional photolyases but lacks an efficient flipping mechanism for interaction with cyclobutane pyrimidine dimer lesions within duplex DNA) [Pokorny 2008]; adenosine 5'-(beta,gamma-imido)triphosphate -> ? (Cry1) [Mueller 2009]; CPD-photolyase is a DNA repair protein, the electron-transport chain of Cry1 involves a Tyr residue as initial electron donor. For Cry3, weak but unspecific DNA binding, for Cry1, DNA binding cannot be detected. Cry2, whose surface largely resembles that of Cry1, does bind to DNA. Cry3 does repair cyclobutane-pyrimidine-dimers when the lesion is located in a preflipped out state such as in bulges of dsDNA. DASH cryptochromes are single-strand-specific CPD-photolyases [Mueller 2009]; cyclobutadipyrimidine in DNA -> ? (compared to the wild-type the rate of cyclobutane pyrimidine dimer accumulation is increased in the uvr2-1 mutant but decreases in the CPD photolyase overexpressors. Under conditions without UV-B, overexpression of photolyase does not have any negative effect on growth) [Kaiser 2009]; cyclobutadipyrimidine (in DNA) -> 2 pyrimidine residues (in DNA) (enzyme AtCRY3 is specific for single-stranded DNA substrates) [Zhang 2016]
Cofactors in Arabidopsis thaliana: FAD (only FAD as cofactor, no second cofactor detectable) [Kleiner 1999]; FAD [Waterworth 2002, Kunz 2008, Pokorny 2008, Vechtomova 2020]; pterin (contains not only reduced FAD but also a reduced pterin, or a cofactor with similar properties, as a chromophore) [Waterworth 2002]; FADH2 (the isoalloxazine ring is sandwiched between a salt bridge comprising an arginine and an aspartate residue) [Essen 2006]; 5,10-methenyltetrahydrofolate [Pokorny 2008]; 5,10-methenyltetrahydrofolate (Cry3) [Mueller 2009]; FAD (Cry1, which does not bind to DNA, possesses a strongly reduced surface charge around the FAD binding pocket) [Mueller 2009]; FAD (binds the flavin cofactor in a pocket that is conserved in terms of its electronic properties) [Okafuji 2010]; 5,10-methenyltetrahydrofolate (an electron transfer pathway exists in DASH cryptochrome, where the 5,10-methenyltetrahydrofolate cofactor is photoreduced to 5,10-methylenetetrahydrofolate. Reduction requires the intact tryptophan triad. DASH cryptochrome forms 5,10-methylenetetrahydrofolate when treated with UV-A. Light-driven formation of 5,10-methylenetetrahydrofolate by DASH cryptochrome can be coupled with the formation of NADPH in the presence of 5,10-methylenetetrahydrofolate dehydrogenase) [Moldt 2009]; FAD (photoreduction of FAD under blue light irradiation is faster in photolyase than in Arabidopsis cry3) [Moldt 2009]; FAD (dependent on, adopts a uniquely folded configuration at the active site that plays a critical functional role in DNA repair, overview. Dynamics of flavin cofactor and its repair photocycles by different classes of photolyases, overview. Photolyase utilizes FADH-, not FAD- radical as the active state) [Zhang 2017]; FAD (the enzyme uses a fully reduced flavin, FADH-, cofactor to repair sunlight-induced DNA lesions) [Zhang 2016]
Inhibitors (-) in Arabidopsis thaliana: CPD but not 6-4PP enzyme activity exhibits a lagperiod in photoreactivation after 3 days dark exposure [Waterworth 2002]
Specific activity in Arabidopsis thaliana: AtCry1 shows no photorepair activity under any condition [Selby 2006]; it is shown by in vitro and in vivo by photoreactivation assays and electrophoretic mobility shift assays that AtCry3, as a member of the Cry-DASH enzymes, is specific for cyclobutane pyrimidine dimers in ssDNA [Selby 2006]
Function in Arabidopsis thaliana: metabolism (photoreduction kinetics of class II photolyases are very similar to those of the other classes with even higher photoreduction rates in class II as compared to class I. W399-W378-W406 electron-transfer pathway is conserved among class II CPD photolyase enzymes) [Okafuji 2010]; metabolism (third electron transfer pathway exists in members of the photolyase family, e.g. DASH cryptochrome, that remained undiscovered so far) [Moldt 2009]; physiological function (overexpression of CPD photolyase strongly enhances the repair of cyclobutane pyrimidine dimers and results in a moderate increase of biomass production under elevated UV-B) [Kaiser 2009]; evolution (the enzyme belongs to the enzyme superfamily of photolyase/cryptochromes. Dynamics of flavin cofactor and its repair photocycles by different classes of photolyases, overview. The unified, bifurcated electron transfer mechanism elucidates the molecular origin of various repair quantum yields of different photolyases from three life kingdoms. Classes of photolyases and structures of CPD and 6-4 photolyases, overview. The diverse subfamily of CPD photolyases consists of classes I, II and III, and ssDNA PLs) [Zhang 2017]; physiological function (CPD photolyase, a flavoenzyme containing flavin adenine dinucleotide (FAD) molecule as a catalytic cofactor, repairs UV-induced DNA damage of cyclobutane pyrimidine dimer (CPD) photoproduct using blue light. The FAD cofactor, conserved in the whole protein superfamily of photolyase/cryptochromes, adopts a unique folded configuration at the active site that plays a critical functional role in DNA repair) [Zhang 2017]; evolution (CPD photolyases are highly diversified and can be subdivided into three classes (I to III), as well as single-stranded DNA (ssDNA)-specific PLs. Unrooted phylogenetic tree of the PL-CRY protein family and representative members.The class II PL is distant from the other subfamilies, critical active-site residues that vary between the class I PLs and the other subfamilies, overview) [Zhang 2016]; physiological function (CPD photolyase is a blue-light-activated enzyme that repairs ultraviolet-induced DNA damage which occurs in the form of cyclobutane pyrimidine dimers (CPDs). The enzyme uses a fully reduced flavin (FADH-) cofactor to repair sunlight-induced DNA lesions) [Zhang 2016]; physiological function (the enzyme repairs DNA damage caused by UV-B radiation by exposure to UV-A/blue light simultaneously or subsequently) [Vechtomova 2020]
Localisation in Arabidopsis thaliana: nucleus [Kaiser 2009]; chloroplast [Zhang 2016]; mitochondrion [Zhang 2016]
Source tissue in Arabidopsis thaliana: flower [Waterworth 2002]; leaf [Waterworth 2002]; no activity in root [Waterworth 2002]; silique [Waterworth 2002]
Variants in Arabidopsis thaliana: W356F (photobleaching of 5,10-methenyltetrahydrofolate under UV-A irradiation is strongly reduced in the mutant compared with wild-type. The amount of 5,10-methenyltetrahydrofolate after UV-A irradiation is reduced by 64% for wild-type and by 20% for the mutant. Increase in the amount of oxidized FAD under UV-A irradiation due to electron donation to 5,10-methenyltetrahydrofolate by residual FADH- but a lack of photoreduction of the flavin caused by the interrupted tryptophan triad) [Moldt 2009]; W432F (photobleaching of 5,10-methenyltetrahydrofolate under UV-A irradiation is strongly reduced in the mutant compared with wild-type) [Moldt 2009]
Subunits in Arabidopsis thaliana: homodimer (2 * 64983, X-ray crystallography) [Pokorny 2008]
Molecular weight in Arabidopsis thaliana: 50000 Da (His-tagged protein, SDS-PAGE) [Kleiner 1999]; 60000 Da (6xHis-tagged protein, SDS-PAGE) [Waterworth 2002]; 64983 Da (2 * 64983, X-ray crystallography) [Pokorny 2008]
pH optimum in Arabidopsis thaliana: 7.5 (assay at) [Selby 2006]
Temperature optimum in Arabidopsis thaliana: 15 °C [Waterworth 2002]
Temperature range in Arabidopsis thaliana: 15-37 °C (decrease in photoreactivation capacity with increasing temperature) [Waterworth 2002]
Storage in Arabidopsis thaliana: -70°C, 0.05 M sodium phosphate, pH 7.0, 0.1 M NaCl, 20% (v/v) glycerol [Okafuji 2010]
Crystal structure in Arabidopsis thaliana: crystallized in 85 mM Na-citrate, pH 4.6, 170 mM NH4- acetate, 21.5% (w/v) PEG 4000, and 15% (v/v) glycerol [Pokorny 2008]; photolyase-like domain of Cry1 [Mueller 2009]; cry3 cocrystallized with a thymine dimer-comprising oligonucleotide containing a synthetic CPD-like lesion. When cocrystals are exposed to UV-A at 180 K, a decrease in absorption at 380 nm together with the accumulation of semiquinoid and probably also fully reduced FAD is observed. Initial strong fluorescence emission of 5,10-methenyltetrahydrofolate at 440-460 nm seen for cry3 in solution is decreased in the crystal [Moldt 2009]
Cloning in Arabidopsis thaliana: expressed in Escherichia coli [Kleiner 1999]; 6xHis-tagged protein expressed in Escherichia coli [Waterworth 2002]; AtCry1 belonging to the cryptochrome/photolyase class of enzymes called Cry-DASH proteins is shown to possess no photorepair activity under any condition [Selby 2006]; AtCry3 belonging to the cryptochrome/photolyase class of enzymes called Cry-DASH proteins is shown to be photolyases with high degree of specificity for cyclobutane pyrimidine dimers in ssDNA [Selby 2006]; expressed in Escherichia coli Codon Plus BL21[pREP4] cells [Okafuji 2010]; coding region of the CPD photolyase gene under the control of the CaMV 35S tandem promoter placed together with a hygromycin resistance gene on the T-DNA of a binary vector and overexpressed in transgenic Arabidopsis lines [Kaiser 2009]
Application in Arabidopsis thaliana: biotechnology (a new class of photolyases with specificity for cyclobutane pyrimidine dimers in ssDNA is defined. Members of these branch are found in bacteria, plants, and animals, and are designated Cry-DASH, because of the lack of significant photorepair activity on dsDNA) [Selby 2006]
Names used in Arabidopsis thaliana: Cry1 [Essen 2006, Mueller 2009]; DNA photolyase [Essen 2006, Zhang 2016, Vechtomova 2020]; AtCry1 [Selby 2006]; AtCry3 [Selby 2006, Zhang 2016]; Cry-DASH [Selby 2006, Mueller 2009]; CPD photolyase [Kunz 2008, Pokorny 2008, Okafuji 2010, Zhang 2016, Vechtomova 2020]; cyclobutane pyrimidine dimer photolyase [Kunz 2008, Kaiser 2009, Vechtomova 2020]; cry3 [Pokorny 2008, Mueller 2009, Moldt 2009]; cryptochrome 3 (DASH-type cryptochrome, the enzyme catalyzes light-driven DNA repair like conventional photolyases but lacks an efficient flipping mechanism for interaction with cyclobutane pyrimidine dimer lesions within duplex DNA) [Pokorny 2008]; CPD-photolyase [Mueller 2009, Kaiser 2009]; Cry2 [Mueller 2009]; cryptochrome-DASH [Mueller 2009]; class II CPD photolyase [Okafuji 2010]; class II cyclobutane pyrimidine dimer photolyase [Okafuji 2010]; class II photolyase [Okafuji 2010]; CPDII [Okafuji 2010]; DASH cryptochrome [Moldt 2009]; AtPL [Zhang 2017, Zhang 2016]; class II AtPL [Zhang 2017, Zhang 2016]; CRYD [Zhang 2017]; cryptochrome-3 [Zhang 2017]; PHR1 [Zhang 2017]; ssDNA AtCRY3 [Zhang 2017]; ssDNA PL [Zhang 2017]; class II PL [Zhang 2016]; ssDNA [Zhang 2016]; PHR [Vechtomova 2020]

Protein in Saccharomyces cerevisiae: studied in [Sancar  1987, Iwatsuki 1980, Herrioti 1979, Werbin 1977a, Werbin 1977b, Boatwright 1975, Setlow 1968, Livingstone-Zatchej 1997, Sancar 1990, Thoma 1999, Suter 2000, Sancar 2006, Lettieri 2008, Lucas-Lledo 2009, Sauguet 2010]; two enzyme forms: enzyme I and enzyme II [Sutherland 1981]; AMY3 [Meier 2002]; JMY1 [Suter 2002]
Reaction and mechanism in Saccharomyces cerevisiae: cyclobutadipyrimidine (in DNA) = 2 pyrimidine residues (in DNA) (mechanism) [Sancar 1990]
Natural substrates and products in Saccharomyces cerevisiae: cyclobutadipyrimidine in DNA -> ? (the enzyme converts the energy of light of near UV to visible wavelengths into chemical energy to break the cyclobutane ring of pyrimidine dimers in DNA and thus prevents the lethal and mutagenic effects of far UV, 200-300 nm) [Sancar  1987]; cyclobutadipyrimidine in DNA -> ? (light-dependent(300-600 nm) monomerization of cyclobutyl pyrimidine dimers, formed between adjacent pyrimidines on the same DNA strand, upon exposure to UV irradiation, 220-320 nm) [Sutherland 1981]; photolyase repairs nucleosome-free DNA rapidly, while repair of nucleosomes is inhibited severely [Suter 2002]; predominant role of photolyase is CDP repair of an origin or replication [Suter 2000]
Substrates and products in Saccharomyces cerevisiae: cyclobutadipyrimidine in DNA -> pyrimidine residues in DNA [Sancar  1987, Iwatsuki 1980, Werbin 1977a, Werbin 1977b, Boatwright 1975, Setlow 1968, Sancar 1990, Lettieri 2008]; cyclobutadipyrimidine in DNA -> pyrimidine residues in DNA (light-dependent(300-600 nm) monomerization of cyclobutyl pyrimidine dimers, formed between adjacent pyrimidines on the same DNA strand, upon exposure to ultraviolet irradiation, 220-320 nm) [Sutherland 1981]; cyclobutadipyrimidine in DNA -> pyrimidine residues in DNA (UV inactivated Haemophilus influenzae DNA) [Herrioti 1979]; cyclobutadipyrimidine in oligodeoxythymidylates -> pyrimidine residues in oligodeoxythymidylates (minimum size is about 9 residues) [Setlow 1968]; cyclobutadipyrimidine in DNA -> pyrimidine residues in DNA (the enzyme preferentially repairs the non-transcribed strands of the URA3 and HIS3 genes in minichromosomes, repair of the non-transcribed strand is more quickly in the active gene than in the repressed gene indicating that transcription dependent disruption of chromatin facilitates repair of an active gene) [Livingstone-Zatchej 1997]; cyclobutadipyrimidine in DNA -> 2 pyrimidine residues in DNA [Thoma 1999]; cyclobutadipyrimidine in DNA -> 2 pyrimidine residues in DNA (active genes are faster repaired than silenced genes) [Meier 2002]; cyclobutadipyrimidine in yeast urea3 gene -> 2 pyrimidine residues in yeast urea3 gene (fast repair of the non-transcribed strand and slow repair of the transcribed strand) [Suter 2002]; cyclobutadipyrimidine in minichromosomes -> 2 pyrimidine residues in minichromosomes (removes cyclobutane pyrimidine dimers predominantly from the ARS1 region) [Suter 2000]; cyclobutadipyrimidine in DNA -> ? (about 20times more pyrimidine dimers are bound to the yeast photolyase than to the Escherichia coli photolyase. Ratio between the enzyme's binding constant for pyrimidine dimers and its binding constant for nondamaged DNA is very similar for yeast and Escherichia coli photolyases) [Lucas-Lledo 2009]; cyclobutadipyrimidine in DNA -> ? (the larger N-terminal domain of primase carboxy-terminal domain (PriL-CTD) assists the smaller catalytic subunit PriS in the simultaneous binding of the two initial ribonucleotides and in promoting their Watson-Crick base pairing at the initiation site on the template DNA) [Sauguet 2010]
Cofactors in Saccharomyces cerevisiae: FADH2 (FADH2 cofactor) [Sancar  1987]; pterin (cofactor) [Sancar  1987]; FADH2 (purified enzyme contains FAD) [Iwatsuki 1980]; FADH2 [Livingstone-Zatchej 1997]; FAD [Lettieri 2008]
Metals and ions in Saccharomyces cerevisiae: Fe (conserved Fe-S domain at the C-terminus of PriL) [Sauguet 2010]
Activators (+) in Saccharomyces cerevisiae: 4a,5-reduced flavin (chromophore, enzyme I) [Sutherland 1981]; the nucleotide excision repair proteins Rad7 and Rad16 have no obvious impact on cyclobutadipyrimidine dimer repair by photolyase nor does deletion of rad7 and rad16 affect the chromatin structure and accessibility in the promoter region [Lettieri 2008]
Inhibitors (-) in Saccharomyces cerevisiae: Fe(CN)63- [Werbin 1977a]; H2O2 [Werbin 1977a]; N-bromosuccinimide [Werbin 1977a]; RNA polymerase II (transcription by RNAPII and RNAPIII slows down the repair by photolyase on the transcribed strands) [Thoma 1999]; RNA polymerase III (transcription by RNAPII and RNAPIII slows down the repair by photolyase on the transcribed strands) [Thoma 1999]; RNA polymerase II (inhibition of photoreactivation by RNAP-II in the transcribed strand, which is in contrast to genes transcribed by RNAP-I) [Meier 2002]
Function in Saccharomyces cerevisiae: physiological function (structural similarity between the larger N-terminal domain of primase (PriL) with the active site region of DNA photolyase) [Sauguet 2010]
Localisation in Saccharomyces cerevisiae: nucleolus [Meier 2002]
Subunits in Saccharomyces cerevisiae: monomer (1 * 66189) [Sancar  1987]; monomer (1 * 51000, enzyme I, SDS-PAGE) [Sutherland 1981, Iwatsuki 1980]; x * 60000 + x * 85000 [Werbin 1977a]; dimer (1 * 60000 + 1 * 85000, SDS-PAGE) [Werbin 1977b, Boatwright 1975]; x * 66189, calculation from nucleotide sequence [Sancar 1990]
Molecular weight in Saccharomyces cerevisiae: 66189 Da (1 * 66189) [Sancar  1987]; 66190 Da [Sancar  1987]; 51000 Da (1 * 51000, enzyme I, SDS-PAGE) [Sutherland 1981, Iwatsuki 1980]; 53000 Da (enzyme I, gel filtration) [Sutherland 1981, Iwatsuki 1980]; 60000 Da (x * 60000 + x * 85000) [Werbin 1977a]; 85000 Da (x * 60000 + x * 85000) [Werbin 1977a]; 13000 Da (non-denaturing PAGE) [Werbin 1977b, Boatwright 1975]; 13600 Da (sucrose density gradient sedimentation) [Werbin 1977b, Boatwright 1975]; 60000 Da (1 * 60000 + 1 * 85000, SDS-PAGE) [Werbin 1977b, Boatwright 1975]; 85000 Da (1 * 60000 + 1 * 85000, SDS-PAGE) [Werbin 1977b, Boatwright 1975]; 66189 Da (x * 66189, calculation from nucleotide sequence) [Sancar 1990]
Storage in Saccharomyces cerevisiae: -80°C, 20 mM Hepes buffer, pH 6.8, 200 mM KCl, 3 mM TCEP [Sauguet 2010]
Cloning in Saccharomyces cerevisiae: cloned and overexpressed in Escherichia coli CSR603 (recA1 uvrA6 phr1) containing FlaciQ using plasmid pCB1241 carrying the DNA photolyase gene under the control of the tac promoter on a TetR derivative of pUNC09. For overexpression, 40 ml LB containing 20 g/ml of tetracycline with 0.4 ml of the stock culture is inoculated and incubate at 37°C for 1216 h with shaking. Four 1 liter cultures with 10 ml of the overnight culture are inoculated and incubated until the culture reaches A600: 0.81.0. IPTG is added to a final concentration of 1 mM, incubation for further 1216 h. [Sancar 2006]; PriL-CTD construct where the 381-RNG-383 sequence is excised, expressed in Escherichia coli strain BL21(DE3) Rosetta2. Full-length and C-terminally truncated primase [Sauguet 2010]
Purification in Saccharomyces cerevisiae: cells are purified by ammonium sulfate precipitation, phenyl sepharose chromatography, blue sepharose chromatography, DNA cellulose chromatography and DEAE cellulose/blue sepharose tandem chromatography. The described procedure typically yields 2-4 mg of above 98% pure photolyase from 4 liters of culture. Lower yield compared to the Escherichia coli enzyme is due to a lower level of expression and a lower yield during the purification procedure. Yeast enzyme purification necessitates a different strategy for purification. In particular, lysis of cells in the presence of (NH4)2SO4 followed by fractionation on phenyl Sepharose is necessary to inhibit and subsequently remove a protease that cleaves 2 kDa from the amino terminus of Phr1. [Sancar 2006]; by Co-NTA and heparin chromatography followed by TEV protease cleavage of the tag and gel filtration. Full-length and C-terminally truncated primase [Sauguet 2010]
Names used in Saccharomyces cerevisiae: DNA photolyase [Sancar 2006, Sauguet 2010]; PHR1 [Sancar 2006]; CPD photolyase [Lettieri 2008]; CPD class I photolyase [Lucas-Lledo 2009]; primase [Sauguet 2010]

References:
[Yasui 1988] Yasui, A.; Takao, M.; Oikawa, A.; Kiener, A.; Walsh, C.T.; Eker, A.P.M. Cloning and characterization of a photolyase gene from the cyanobacterium Anacystis nidulans (1988), Nucleic Acids Res., 16, 4447-4463.
[Sancar  1987] Sancar , G.B.; Sancar, A. Structure and function of DNA photolyases (1987), Trends Biochem. Sci., 12, 259-261.
[Sutherland 1981] Sutherland, B.M. Photoreactivating enzymes (1981), The Enzymes, 3rd Ed. (Boyer, P. D. , ed. ), 14, 481-505.
[Iwatsuki 1980] Iwatsuki, N.; Joe, C.O.; Werbin, H. Evidence that deoxyribonucleic acid photolyase from baker s yeast is a flavoprotein (1980), Biochemistry, 19, 1172-1176.
[Herrioti 1979] Herrioti, R.M. Purification of the photoreactivating enzyme from yeast (1979), Anal. Biochem., 95, 77-81.
[Werbin 1977a] Werbin, H. DNA photolyase (1977), Photochem. Photobiol., 26, 675-678.
[Werbin 1977b] Werbin, H.; Madden, J.J. The subunit structure of yeast DNA photolyase and the purification of a fluorescent activator of the enzyme (1977), Photochem. Photobiol., 25, 421-427.
[Boatwright 1975] Boatwright, D.T.; Madden, J.J.; Denson, J.; Werbin, H. Yeast DNA photolyase: molecular weight, subunit structure, and reconstruction of active enzyme from its subunits (1975), Biochemistry, 14, 5418-5421.
[Setlow 1968] Setlow, J.K.; Bollum, F.J. The minimum size of the substrate for yeast photoreactivating enzyme (1968), Biochim. Biophys. Acta, 157, 233-237.
[Livingstone-Zatchej 1997] Livingstone-Zatchej, M.; Meier, A.; Suter, B.; Thoma, F. RNA polymerase II transcription inhibits DNA repair by photolyase in the transcribed strand of active yeast genes (1997), Nucleic Acids Res., 25, 3795-3800.
[Sancar 1990] Sancar, G.B. DNA photolyases: physical properties, action mechanism, and roles in dark repair (1990), Mutat. Res., 236, 147-160.
[Tamada 1997] Tamada, T.; Kitadokoro, K.; Higuchi, Y.; Inaka, K.; Yasui, A.; de Ruiter, P.E.; Eker, A.P.M.; Miki, K. Crystal structure of DNA photolyase from Anacystis nidulans [letter (1997), Nat. Struct. Biol., 4, 887-891.
[MacFarlane 2003] MacFarlane, A.W.t.; Stanley, R.J. cis-syn Thymidine dimer repair by DNA photolyase in real time (2003), Biochemistry, 42, 8558-8568.
[Thoma 1999] Thoma, F. Light and dark in chromatin repair: repair of UV-induced DNA lesions by photolyase and nucleotide excision repair (1999), EMBO J., 18, 6585-6598.
[Kleiner 1999] Kleiner, O.; Butenandt, J.; Carell, T.; Batschauer, A. Class II DNA photolyase from Arabidopsis thaliana contains FAD as a cofactor (1999), Eur. J. Biochem., 264, 161-167.
[Meier 2002] Meier, A.; Livingstone-Zatchej, M.; Thoma, F. Repair of active and silenced rDNA in yeast: the contributions of photolyase and transcription-couples nucleotide excision repair (2002), J. Biol. Chem., 277, 11845-11852.
[Waterworth 2002] Waterworth, W.M.; Jiang, Q.; West, C.E.; Nikaido, M.; Bray, C.M. Characterization of Arabidopsis photolyase enzymes and analysis of their role in protection from ultraviolet-B radiation (2002), J. Exp. Bot., 53, 1005-1015.
[Suter 2002] Suter, B.; Thoma, F. DNA-repair by photolyase reveals dynamic properties of nucleosome positioning in vivo (2002), J. Mol. Biol., 319, 395-406.
[Suter 2000] Suter, B.; Wellinger, R.E.; Thoma, F. DNA repair in a yeast origin of replication: contributions of photolyase and nucleotide excision repair (2000), Nucleic Acids Res., 28, 2060-2068.
[Kort 2004] Kort, R.; Komori, H.; Adachi, S.; Miki, K.; Eker, A. DNA apophotolyase from Anacystis nidulans: 1.8 A structure, 8-HDF reconstitution and X-ray-induced FAD reduction (2004), Acta Crystallogr. Sect. D, 60, 1205-1213.
[Mees 2004] Mees, A.; Klar, T.; Gnau, P.; Hennecke, U.; Eker, A.P.; Carell, T.; Essen, L.O. Crystal structure of a photolyase bound to a CPD-like DNA lesion after in situ repair (2004), Science, 306, 1789-1793.
[Zhang 2007] Zhang, L.W.; Li, M.; Wu, Q.Y. Influence of ultraviolet-C on structure and function of Synechococcus sp. PCC 7942 photolyase (2007), Biochemistry (Moscow), 72, 540-544.
[Miyazawa 2008] Miyazawa, Y.; Nishioka, H.; Yura, K.; Yamato, T. Discrimination of class I CPD photolyase from blue light photoreceptors by single methionine residue (2008), Biophys. J., 94, 2194-2203.
[Essen 2006] Essen, L.O.; Klar, T. Light-driven DNA repair by photolyases (2006), Cell. Mol. Life Sci., 63, 1266-1277.
[Sancar 2006] Sancar, G.B.; Sancar, A. Purification and characterization of DNA photolyases (2006), Methods Enzymol., 408, 121-156.
[Selby 2006] Selby, C.P.; Sancar, A. A cryptochrome/photolyase class of enzymes with single-stranded DNA-specific photolyase activity (2006), Proc. Natl. Acad. Sci. USA, 103, 17696-17700.
[Masson 2009] Masson, F.; Laino, T.; Rothlisberger, U.; Hutter, J. A QM/MM investigation of thymine dimer radical anion splitting catalyzed by DNA photolyase (2009), Chemphyschem, 10, 400-410.
[Goosen 2008] Goosen, N.; Moolenaar, G.F. Repair of UV damage in bacteria (2008), DNA Repair, 7, 353-379.
[Lettieri 2008] Lettieri, T.; Kraehenbuehl, R.; Capiaghi, C.; Livingstone-Zatchej, M.; Thoma, F. Functionally distinct nucleosome-free regions in yeast require Rad7 and Rad16 for nucleotide excision repair (2008), DNA Repair, 7, 734-743.
[Balland 2009] Balland, V.; Byrdin, M.; Eker, A.P.; Ahmad, M.; Brettel, K. What makes the difference between a cryptochrome and DNA photolyase? A spectroelectrochemical comparison of the flavin redox transitions (2009), J. Am. Chem. Soc., 131, 426-427.
[Zheng 2008] Zheng, X.; Garcia, J.; Stuchebrukhov, A.A. Theoretical study of excitation energy transfer in DNA photolyase (2008), J. Phys. Chem. B, 112, 8724-8729.
[Kunz 2008] Kunz, B.A.; Dando, P.K.; Grice, D.M.; Mohr, P.G.; Schenk, P.M.; Cahill, D.M. UV-induced DNA damage promotes resistance to the biotrophic pathogen Hyaloperonospora parasitica in Arabidopsis (2008), Plant Physiol., 148, 1021-1031.
[Pokorny 2008] Pokorny, R.; Klar, T.; Hennecke, U.; Carell, T.; Batschauer, A.; Essen, L.O. Recognition and repair of UV lesions in loop structures of duplex DNA by DASH-type cryptochrome (2008), Proc. Natl. Acad. Sci. USA, 105, 21023-21027.
[McLeod 2009] McLeod, N.R.; Brolich, M.A.; Damiani, M.J.; ONeill, M.A. Distinct recognition loop dynamics in cryptochrome-DASH and photolyase revealed by limited proteolysis (2009), Biochem. Biophys. Res. Commun., 385, 424-429.
[Brolich 2010] Brolich, M.A.; Wang, L.; ONeill, M.A. Folding kinetics of recognition loop peptides from a photolyase and cryptochrome-DASH (2010), Biochem. Biophys. Res. Commun., 391, 874-878.
[Damiani 2009] Damiani, M.J.; Yalloway, G.N.; Lu, J.; McLeod, N.R.; ONeill, M.A. Kinetic stability of the flavin semiquinone in photolyase and cryptochrome-DASH (2009), Biochemistry, 48, 11399-11411.
[Thiagarajan 2010] Thiagarajan, V.; Villette, S.; Espagne, A.; Eker, A.P.; Brettel, K.; Byrdin, M. DNA repair by photolyase: a novel substrate with low background absorption around 265 nm for transient absorption studies in the UV (2010), Biochemistry, 49, 297-303.
[Mueller 2009] Mueller, M.; Carell, T. Structural biology of DNA photolyases and cryptochromes (2009), Curr. Opin. Struct. Biol., 19, 277-285.
[Okafuji 2010] Okafuji, A.; Biskup, T.; Hitomi, K.; Getzoff, E.D.; Kaiser, G.; Batschauer, A.; Bacher, A.; Hidema, J.; Teranishi, M.; Yamamoto, K.; Schleicher, E.; Weber, S. Light-induced activation of class II cyclobutane pyrimidine dimer photolyases (2010), DNA Repair, 9, 495-505.
[Moldt 2009] Moldt, J.; Pokorny, R.; Orth, C.; Linne, U.; Geisselbrecht, Y.; Marahiel, M.A.; Essen, L.O.; Batschauer, A. Photoreduction of the folate cofactor in members of the photolyase family (2009), J. Biol. Chem., 284, 21670-21683.
[Acocella 2010] Acocella, A.; Jones, G.A.; Zerbetto, F. What is adenine doing in photolyase? (2010), J. Phys. Chem. B, 114, 4101-4106.
[Lucas-Lledo 2009] Lucas-Lledo, J.I.; Lynch, M. Evolution of mutation rates: phylogenomic analysis of the photolyase/cryptochrome family (2009), Mol. Biol. Evol., 26, 1143-1153.
[Kaiser 2009] Kaiser, G.; Kleiner, O.; Beisswenger, C.; Batschauer, A. Increased DNA repair in Arabidopsis plants overexpressing CPD photolyase (2009), Planta, 230, 505-515.
[Sauguet 2010] Sauguet, L.; Klinge, S.; Perera, R.L.; Maman, J.D.; Pellegrini, L. Shared active site architecture between the large subunit of eukaryotic primase and DNA photolyase (2010), PLoS ONE, 5, e10083.
[Chaves 2011a] Chaves, I.; Pokorny, R.; Byrdin, M.; Hoang, N.; Ritz, T.; Brettel, K.; Essen, L.O.; van der Horst, G.T.; Batschauer, A.; Ahmad, M. The cryptochromes: blue light photoreceptors in plants and animals (2011), Annu. Plant Biol., 62, 335-364.
[Brettel 2010] Brettel, K.; Byrdin, M. Reaction mechanisms of DNA photolyase (2010), Curr. Opin. Struct. Biol., 20, 693-701.
[Zhang 2017] Zhang, M.; Wang, L.; Zhong, D. Photolyase dynamics and electron-transfer mechanisms of DNA repair (2017), Arch. Biochem. Biophys., 632, 158-174 .
[Sato 2018] Sato, R.; Kitoh-Nishioka, H.; Ando, K.; Yamato, T. Electron transfer pathways of cyclobutane pyrimidine dimer photolyase revisited (2018), J. Phys. Chem. B, 122, 6912-6921 .
[Zhang 2016] Zhang, M.; Wang, L.; Shu, S.; Sancar, A.; Zhong, D. Bifurcating electron-transfer pathways in DNA photolyases determine the repair quantum yield (2016), Science, 354, 209-213 .
[Vechtomova 2020] Vechtomova, Y.L.; Telegina, T.A.; Kritsky, M.S. Evolution of proteins of the DNA photolyase/cryptochrome family (2020), Biochemistry, 85, S131-S153.